Reaction: 2 an oxidized adrenodoxin (MNXM1195) + 11beta,17beta-dihydroxyandrost-4-ene-3-one (MNXM738759) + H2O (WATER) = testosterone (MNXM1363892) + 2 H(+) (MNXM1) + O2 (MNXM735438) + 2 a reduced  adrenodoxin (MNXM804)
Mass and charge balanced.

The same reaction in each source database:
- MetaCyc: testosterone + 2 a reduced  adrenodoxin + dioxygen + 2 H+ => 11beta-hydroxytestosterone + H2O + 2 an oxidized adrenodoxin

Names: steroid 11beta-monooxygenase
EC numbers: 1.14.15.4 (steroid 11beta-monooxygenase)
Source identifiers: MetaCyc RXN-21981
MetaNetX MNXR193584
